UBR2: innate immunity interactions
Curated in InnateDB. Organism: Homo sapiens.

- Complex of 18 interactors (physical association). anti tag coimmunoprecipitation, epithelial cell, embryonic kidney cell line, PMID 21903422